acrylate reductase flavoprotein subunit
KEGG ortholog K28483
Symbol: ardA
EC: 1.3.-.-

Reactions catalysed:
Acrylic acid <=> Propanoate (R13556)

Pathways:
Sulfur metabolism (map00920)
Metabolic pathways (map01100)
Microbial metabolism in diverse environments (map01120)
